L-lysine degradation II (L-pipecolate pathway) (MetaCyc pathway; reactions matched in BKMS-react)

1. L-lysine + O2 + H2O = 6-amino-2-oxohexanoate + NH3 + H2O2
   enzyme: L-lysine oxidase (EC 1.4.3.14); L-amino-acid oxidase (EC 1.4.3.2) [Homo sapiens IL4I1; Mus musculus Il4i1; Bacillus subtilis subsp. subtilis str. 168 yobN]; L-arginine oxidase (EC 1.4.3.25) [Homo sapiens IL4I1; Mus musculus Il4i1]; lysine 2-monooxygenase (EC 1.13.12.2)
   note: natural substrates
   ids: KEGG R00447; MetaCyc L-LYSINE-OXIDASE-RXN; SABIO-RK 887; BRENDA BR36876
2. L-lysine + 2-oxoglutarate = 2-oxo-6-aminohexanoate + L-glutamate
   enzyme:  (EC 2.6.1); branched-chain-amino-acid transaminase (EC 2.6.1.42) [Homo sapiens BCAT1, BCAT2; Mus musculus Bcat1, Bcat2; Saccharomyces cerevisiae S288C BAT1, BAT2; Escherichia coli K-12 ilvE; Arabidopsis thaliana BCAT1, BCAT2, BCAT3, BCAT5, BCAT6; Bacillus subtilis subsp. subtilis str. 168 ilvE, ilvK]
   note: natural substrates
   ids: MetaCyc RXN66-565; BRENDA BS356599
3. L-pipecolate + NADP+ = 1-piperideine-2-carboxylate + NADPH + H+
   enzyme: 1-piperideine-2-carboxylate/1-pyrroline-2-carboxylate reductase [NAD(P)H] (EC 1.5.1.1) [Homo sapiens CRYM; Mus musculus Crym; Arabidopsis thaliana SARD4]; 1-piperideine-2-carboxylate/1-pyrroline-2-carboxylate reductase (NADPH) (EC 1.5.1.21); thiomorpholine-carboxylate dehydrogenase (EC 1.5.1.25) [Homo sapiens CRYM; Mus musculus Crym]; 1-pyrroline-2-carboxylate reductase [NAD(P)H] (EC 1.5.1.49)
   note: NADH (see R02201); natural substrates
   ids: KEGG R02203; MetaCyc RXN-19250,RXN-8166; SABIO-RK 2175; BRENDA BR36897
4. L-pipecolate + O2 = (S)-2,3,4,5-tetrahydropyridine-2-carboxylate + H2O2
   enzyme: L-pipecolate oxidase (EC 1.5.3.7) [Homo sapiens PIPOX; Mus musculus Pipox]
   note: natural substrates
   ids: KEGG R02204; MetaCyc L-PIPECOLATE-OXIDASE-RXN; SABIO-RK 2176; BRENDA BR36911,BS259362
5. L-pipecolate + NAD+ = DELTA1-piperideine-2-carboxylate + NADH + H+
   enzyme:  (EC 1.5.1); 1-piperideine-2-carboxylate/1-pyrroline-2-carboxylate reductase [NAD(P)H] (EC 1.5.1.1) [Homo sapiens CRYM; Mus musculus Crym; Arabidopsis thaliana SARD4]; 1-piperideine-2-carboxylate/1-pyrroline-2-carboxylate reductase (NADPH) (EC 1.5.1.21); 1-pyrroline-2-carboxylate reductase [NAD(P)H] (EC 1.5.1.49); DELTA1-piperideine-2-carboxylate/DELTA1-pyrroline-2-carboxylate reductase (NADH) (EC 1.5.1.B5)
   note: NADPH (see R02203); natural substrates
   ids: KEGG R02201; MetaCyc RXN-14210,RXN-8166_WOP; SABIO-RK 2174; BRENDA BR51216
6. L-2-aminoadipate + 2-oxoglutarate = 2-oxoadipate + L-glutamate
   enzyme: aspartate transaminase (EC 2.6.1.1) [Homo sapiens GOT1L1, GOT1, GOT2; Mus musculus Got1l1, Got1, Got2; Saccharomyces cerevisiae S288C AAT2, AAT1; Escherichia coli K-12 aspC; Arabidopsis thaliana ASP1, ASP2, ASP3, ASP4, ASP5, PAT; Bacillus subtilis subsp. subtilis str. 168 aspB, yhdR]; 2-aminoadipate transaminase (EC 2.6.1.39) [Homo sapiens AADAT; Mus musculus Aadat; Saccharomyces cerevisiae S288C ARO8]; aromatic-amino-acid transaminase (EC 2.6.1.57) [Saccharomyces cerevisiae S288C ARO8, ARO9; Escherichia coli K-12 tyrB]; kynurenine-oxoglutarate transaminase (EC 2.6.1.7) [Homo sapiens AADAT, GOT2, KYAT1, KYAT3; Mus musculus Aadat, Got2, Kyat1, Kyat3; Saccharomyces cerevisiae S288C ARO9, BNA3]
   note: natural substrates
   ids: KEGG R01939; MetaCyc 2-AMINOADIPATE-AMINOTRANSFERASE-RXN; SABIO-RK 1992; BRENDA BR47689,BS356308
7. DELTA1-piperideine-6-carboxylate + NADPH = L-pipecolic acid + NADP+
   enzyme:  (EC 1.5.1); pyrroline-5-carboxylate reductase (EC 1.5.1.2) [Homo sapiens PYCR1, PYCR2, PYCR3; Mus musculus Pycr1, Pycr2, Pycr3; Saccharomyces cerevisiae S288C PRO3; Escherichia coli K-12 proC; Arabidopsis thaliana PROC1; Bacillus subtilis subsp. subtilis str. 168 proH, proI, proG]
   note: natural substrates
   ids: MetaCyc RXN-16267; BRENDA BS259228,BS461632
8. 6-Amino-2-oxohexanoate <=> Delta1-Piperideine-2-carboxylate + H2O
   enzyme:  (EC SPONTANEOUS)
   note: non-enzymatic; natural substrates
   ids: KEGG R04175; MetaCyc RXN-8172
9. (S)-2,3,4,5-Tetrahydropyridine-2-carboxylate + NAD+ + 2 H2O <=> L-2-Aminoadipate + NADH + H+
   enzyme: L-aminoadipate-semialdehyde dehydrogenase (EC 1.2.1.31) [Homo sapiens ALDH7A1; Mus musculus Aldh7a1; Saccharomyces cerevisiae S288C LYS2]; no enzyme assigned
   note: natural substrates
   ids: MetaCyc RXN-10855_WOP,RXN-8162; BRENDA BS189205,BS451452
10. (S)-2,3,4,5-Tetrahydropyridine-2-carboxylate + NADP+ + 2 H2O <=> L-2-Aminoadipate + NADPH + H+
   enzyme: no enzyme assigned; L-aminoadipate-semialdehyde dehydrogenase (EC 1.2.1.31) [Homo sapiens ALDH7A1; Mus musculus Aldh7a1; Saccharomyces cerevisiae S288C LYS2]
   note: natural substrates
   ids: MetaCyc RXN-10855
11. 2-oxoadipate + CoA + NAD+ = glutaryl-CoA + CO2 + NADH
   enzyme: dihydrolipoyllysine-residue succinyltransferase (EC 2.3.1.61) [Homo sapiens DLST; Mus musculus Dlst; Saccharomyces cerevisiae S288C KGD2; Escherichia coli K-12 sucB; Arabidopsis thaliana At5g55070, At4g26910; Bacillus subtilis subsp. subtilis str. 168 odhB]; 2-oxoglutarate dehydrogenase system (EC 1.2.1.105); oxoglutarate dehydrogenase (succinyl-transferring) (EC 1.2.4.2) [Homo sapiens OGDH, OGDHL; Mus musculus Ogdh; Saccharomyces cerevisiae S288C KGD1; Escherichia coli K-12 sucA; Bacillus subtilis subsp. subtilis str. 168 odhA]; dihydrolipoyl dehydrogenase (EC 1.8.1.4) [Homo sapiens DLD; Mus musculus Dld; Saccharomyces cerevisiae S288C LPD1; Escherichia coli K-12 lpdA; Arabidopsis thaliana LPD1, LPD2; Bacillus subtilis subsp. subtilis str. 168 pdhD, bfmBC, acoL]
   note: 2-oxoglutarate dehydrogenase complex (see R08549)   multi-step reaction (see R01940+R02571+R07618); natural substrates, multi-step reaction
   ids: KEGG R01933; MetaCyc 2-KETO-ADIPATE-DEHYDROG-RXN; SABIO-RK 1987; BRENDA BS457571
Gene names in square brackets are Swiss-Prot proteins with that EC number.